USP4
Type: protein
Organism: Homo sapiens
Identifier: Q13107
Protein name: Ubiquitin carboxyl-terminal hydrolase 4

Targets:
USP4 stabilizes BRAP by deubiquitination. PMID 23105109
USP4 down-regulates the activity of PRPF3 by deubiquitination. PMID 20595234